dihydroorotate dehydrogenase (quinone)
Rhea reaction RHEA:28691

Enzyme classification: EC 1.3.5.2, dihydroorotate dehydrogenase (quinone)
Equation: (S)-dihydroorotate + a ubiquinone = orotate + a ubiquinol
Left side:
- (S)-dihydroorotate: CHEBI:30864; formula C5H5N2O4, charge -1; SMILES O=C1C[C@@H](C(=O)[O-])NC(=O)N1
- a ubiquinone: POLYMER:9565; formula C9H10O4(C5H8)n, charge (0)(0)n; polymer of CHEBI:16389
Right side:
- orotate: CHEBI:30839; formula C5H3N2O4, charge -1; SMILES O=C([O-])c1cc(=O)[nH]c(=O)[nH]1
- a ubiquinol: POLYMER:9566; formula C9H12O4(C5H8)n, charge (0)(0)n; polymer of CHEBI:17976
Status: approved, chemically balanced.
Gene Ontology function: GO:0106430 dihydroorotate dehydrogenase (quinone) activity
Cross-references: EcoCyc RXN0-6491; MetaCyc RXN0-6491
Specific form of: (S)-dihydroorotate + a quinone = orotate + a quinol (RHEA:30187)
General form of 4 reaction(s):
- (S)-dihydroorotate + ubiquinone-8 = ubiquinol-8 + orotate (RHEA:28687)
- ubiquinone-6 + (S)-dihydroorotate = ubiquinol-6 + orotate (RHEA:87215)
- ubiquinone-7 + (S)-dihydroorotate = ubiquinol-7 + orotate (RHEA:87219)
- ubiquinone-10 + (S)-dihydroorotate = ubiquinol-10 + orotate (RHEA:87711)

Literature: PMID:216313, PMID:11080587, PMID:17154530, PMID:3733756, PMID:9693067, PMID:10074342
